A lipid-related gene of Danio rerio (LIPID MAPS Proteome Database).

GO function: phosphatidylinositol-4,5-bisphosphate 5-phosphatase activity (IBA); protein tyrosine phosphatase activity (IEA); protein tyrosine/serine/threonine phosphatase activity (IBA)
GO process: inositol phosphate dephosphorylation (IBA); protein dephosphorylation (IBA)
GO component: mitochondrion (IBA)
Domains: Dual specificity phosphatase; Dual specificity phosphatase, catalytic domain; Protein-tyrosine phosphatase, active site; Protein-tyrosine phosphatase-like; Protein-tyrosine/Dual specificity phosphatase

Together, these records describe ptpmt1, protein tyrosine phosphatase, mitochondrial 1 (Danio rerio).